# Denotivir (INN)
KEGG drug D07789
Also called: Polvir (TN)

Properties:
Formula: C18H14ClN3O2S
Exact mass: 371.0495
Mol weight: 371.84

Efficacy:
Anti-inflammatory, Antiviral

Cross-references:
CAS: 51287-57-1
PubChem: 96024486
LigandBox: D07789
J-GLOBAL: J1.510.289F J71.274D
